Caption: Hybrid pathway of nicotine oxidative degradation by A. tumefaciens S33 (A) and the arrangement of the pno and rid-NC genes in the genome of A. tumefaciens S33 (B). NdhAB, nicotine dehydrogenase; Hno, 6-hydroxynicotine oxidase; Pno, 6-hydroxypseudooxynicotine dehydrogenase; Ald, predicted aldehyde dehydrogenase; Hsh, 6-hydroxy-3-succinoylpyridine hydroxylase. mfs, predicted major facilitator superfamily transporter gene; paz, pseudoazurin gene; tetR, predicted TetR family transcriptional regulator gene; TCA, tricarboxylic acid. Green arrows, genes encoding key enzymes in the nicotine degradation pathway characterized in this study; red arrows, genes encoding enzymes characterized previously; purple arrow, predicted gene encoding key enzyme for nicotine degradation; blue arrows, predicted transporter and regulatory genes; gray arrows, genes with unknown function.
Paper: Rid Enhances the 6-Hydroxypseudooxynicotine Dehydrogenase Reaction in Nicotine Degradation by Agrobacterium tumefaciens S33. Jinmeng Shang, et al. Appl Environ Microbiol. 2021 Apr;87(7):e02769-20. PMC8091605, F1
Pathway figure: Rid Enhances the 6-Hydroxypseudooxynicotine Dehydrogenase Reaction in Nicotine Degradation by Agrobacterium tumefaciens S33
